A compound

## Properties
* Formula: C14H8O2
* Exact mass: 208.0524
* Mol weight: 208.21

## Reactions
* 9,10-Dihydroxyanthracene <=> this compound + 2 H+ (R07689)

## Pathways
* Polycyclic aromatic hydrocarbon degradation (map00624)
* Microbial metabolism in diverse environments (map01120)

## Classification
* Lipids > PK  Polyketides > PK13 Aromatic polyketides > PK1304 Anthracenes and phenanthrenes
* Pesticides > Pesticides > Others > Bird repellent

Name of this compound: Anthraquinone
KEGG compound C16207
Also called: 9,10-Anthraquinone

## Cross-references
* CAS: 84-65-1
* PubChem: 47205515
* ChEBI: 40448
* KNApSAcK: C00043271
* PDB-CCD: 9TA[PDBj]
* J-GLOBAL: J294A
